Complex: COP9 signalosome complex
Organism: Homo sapiens
Source: CORUM
Cell line: HeLa cells; human JU77 mesothelioma cells
Purification: far western blotting; chromatography technology
Reference: PMID 9535219
The purified complex is very similar, if not identical, to the plant COP9 complex involved in light-mediated signal transduction. A regulating transcriptional activity is discussed. Since the authors did not specify COP7, we used isoform COPS7A.
Synonyms: JAB1-containing signalosome (GPS1, COPS2, COPS3, COPS4, COPS5, COPS6, COPS7); COP9 complex homolog
Functions: COP9 signalosome; COP9 signalosome assembly

Subunits (8):
- GPS1 (G protein pathway suppressor 1): COP9 signalosome complex subunit 1
- COPS4 (COP9 signalosome subunit 4): COP9 signalosome complex subunit 4
- COPS7A (COP9 signalosome subunit 7A): COP9 signalosome complex subunit 7a
- COPS5 (COP9 signalosome subunit 5): COP9 signalosome complex subunit 5
- COPS6 (COP9 signalosome subunit 6): COP9 signalosome complex subunit 6
- COPS3 (COP9 signalosome subunit 3): COP9 signalosome complex subunit 3
- COPS8 (COP9 signalosome subunit 8): COP9 signalosome complex subunit 8
- COPS2 (COP9 signalosome subunit 2): COP9 signalosome complex subunit 2
